MNXR200433: reaction in the MetaNetX namespace

Reaction: genistein (MNXM1476) + ATP (MNXM3) + H2O (WATER) = genistein 7-O-phosphate (MNXM1560080) + H(+) (MNXM1) + AMP (MNXM728294) + phosphate (MNXM9)
Mass and charge balanced.
EC numbers: 2.7.1

The same reaction in each source database:
- MetaCyc RXN-23968: genistein + ATP + H2O => genistein 7-O-phosphate + phosphate + AMP + H+
